Organism: Yersinia pseudotuberculosis serotype O:1b (strain IP 31758)

Member: Lipoprotein signal peptidase, gene lspA (YpsIP31758_3459), UniProt A7FMD6, EC 3.4.23.36
  Release of signal peptides from bacterial membrane prolipoproteins. Hydrolyzes -Xaa-Yaa-Zaa-|-(S,diacylglyceryl)Cys-, in which Xaa is hydrophobic (preferably Leu), and Yaa (Ala or Ser) and Zaa (Gly or Ala) have small, neutral side chains.
  Location: Cell inner membrane; Multi-pass membrane protein
  Evidence for the pathway: by sequence model

Pathway: lipoprotein biosynthesis (signal peptide cleavage) (protein modification) in Yersinia pseudotuberculosis serotype O:1b (strain IP 31758).
